Reaction: acyl-ACP(n+2) (MNXM10582) + NAD(+) (MNXM8) = NADH (MNXM10) + trans-Delta-enoyl-acyl-ACP(n+2) (MNXM9166)
Not balanced or not checked.
Compounds:
- acyl-ACP(n+2) (MNXM10582; seedM:cpd16208)
- NAD(+) (MNXM8; chebi:57540), C21H26N7O14P2, charge -1, SMILES NC(=O)C1=CC=C[N+]([C@@H]2O[C@H](COP(=O)([O-])OP(=O)([O-])OC[C@H]3O[C@@H](N4C=NC5=C4N=CN=C5N)[C@H](O)[C@@H]3O)[C@@H](O)[C@H]2O)=C1
- NADH (MNXM10; chebi:57945), C21H27N7O14P2, charge -2, SMILES NC(=O)C1=CN([C@@H]2O[C@H](COP(=O)([O-])OP(=O)([O-])OC[C@H]3O[C@@H](N4C=NC5=C4N=CN=C5N)[C@H](O)[C@@H]3O)[C@@H](O)[C@H]2O)C=CC1
- trans-Delta-enoyl-acyl-ACP(n+2) (MNXM9166; seedM:cpd16164)

The same reaction in each source database:
- ModelSEED: NADH + trans-Delta-enoyl-acyl-ACP(n+2) = NAD + acyl-ACP(n+2)

Names: rbs_567

Source identifiers: ModelSEED rxn11186
MetaNetX MNXR136541
